Gnmt (MGI:MGI:1202304)
GO-CAM causal activity model. Organism: Mus musculus.

Annotated activities:
- Gnmt acts causally upstream of or within one-carbon metabolic process [mutant phenotype: PMID 17937387]
- Gnmt acts causally upstream of or within L-methionine metabolic process (occurs in liver) [mutant phenotype: PMID 17937387]
- Gnmt acts causally upstream of or within regulation of gluconeogenesis [mutant phenotype: PMID 17937387]
- Gnmt acts causally upstream of or within glycogen metabolic process [mutant phenotype: PMID 17937387]